RHEA:49464: gamma-resorcylate decarboxylase

Enzyme classification: EC 4.1.1.103, gamma-resorcylate decarboxylase
Equation: 2,6-dihydroxybenzoate + H(+) = resorcinol + CO2
Left side:
- 2,6-dihydroxybenzoate: CHEBI:131450; formula C7H5O4, charge -1; SMILES O=C([O-])c1c(O)cccc1O
- H(+) [hydron]: CHEBI:15378; formula H, charge 1; SMILES [H+]
Right side:
- resorcinol: CHEBI:27810; formula C6H6O2, charge 0; SMILES Oc1cccc(O)c1
- CO2 [carbon dioxide]: CHEBI:16526; formula CO2, charge 0; SMILES O=C=O
Reaction SMILES (left to right): O=C([O-])C1=C(O)C=CC=C1O.[H+]>>OC1=CC=CC(O)=C1.O=C=O
Status: approved, chemically balanced.
Cross-references: KEGG R11353; MetaCyc RXN-17555

Enzymes curated in Swiss-Prot (4 proteins, 4 organisms):
- Agrobacterium radiobacter: rdc, Gamma-resorcylate decarboxylase (Q60FX6; physiological direction left-to-right; experimental; PMID:15474471)
- Polaromonas sp. (strain JS666 / ATCC BAA-500): Bpro_2061, Gamma-resorcylate decarboxylase (Q12BV1; experimental; PMID:29283551)
- Rhizobium sp. (strain MTP-10005): graF, Gamma-resorcylate decarboxylase (Q60GU1; physiological direction left-to-right; experimental; PMID:15466039)
- Rhodococcus jostii (strain RHA1): tsdA, Gamma-resorcylate decarboxylase (Q0SFL6; physiological direction left-to-right; experimental; PMID:26319878)

Literature: PMID:16963440, PMID:15466039, PMID:29283551, PMID:16683134, PMID:26319878, PMID:15474471
